6 reactions in ModelSEED biochemistry, ordered through shared intermediates.

1. rxn04598 | trans-cinnamate,NADH:oxygen oxidoreductase (2,3-hydroxylating) | NADH + O2 + H+ + (E)-Cinnamate => NAD + cis-3-(3-Carboxyethenyl)-3,5-cyclohexadiene-1,2-diol | EC 1.14.12.19
2. rxn04600 | (2E)-3-(cis-5,6-dihydroxycyclohexa-1,3-dien-1-yl)prop-2-enoate:NAD+ oxidoreductase | NAD + cis-3-(3-Carboxyethenyl)-3,5-cyclohexadiene-1,2-diol => NADH + H+ + 2,3-dihydroxicinnamic acid | EC 1.3.1.87
3. rxn04603 | R06788 | O2 + 2,3-dihydroxicinnamic acid => H+ + 2-Hydroxy-6-ketononatrienedioate | EC 1.13.11.16
4. rxn04604 | R06789 | H2O + 2-Hydroxy-6-ketononatrienedioate => H+ + Fumarate + Oxopent-4-enoate | EC 3.7.1.-, 3.7.1.14
5. rxn04602 | (2E)-3-(3-hydroxyphenyl)prop-2-enoate,NADH:oxygen oxidoreductase (2-hydroxylating) | NADH + O2 + H+ + 3-Coumaric acid => H2O + NAD + 2,3-dihydroxicinnamic acid | EC 1.14.13.127
6. rxn42019 | unnamed reaction | H2O + 2-Hydroxy-6-ketononatrienedioate => H+ + Fumarate + (2Z)-2-hydroxypenta-2,4-dienoate | EC 3.7.1.14

These steps belong to the MetaCyc pathway cinnamate and 3-hydroxycinnamate degradation to 2-hydroxypentadienoate.
Classes: Phenolic Compound Degradation; Aromatic Compound Degradation; Degradation/Utilization/Assimilation